Interaction network generated by GENEMANIA with identification of functional clusters from CIPC
Evaluation of the Circadian Rhythm Component Cipc (Clock-Interacting Pacemaker) in Leukemogenesis: A Literature Review and Bioinformatics Approach. Leidivan Sousa da Cunha, et al. Clocks Sleep. 2025 Sep;7(3). PMC12285964, F4

Interaction network generated by GENEMANIA with identification of functional clusters from CIPC. Legend: Interaction generated by the GENEMANIA database from 101 genes correlated with CIPC. These interactions are based on coexpression data, physical interactions, genetic alterations, co-localization, shared protein domains, genomic neighborhood, and gene ontology annotation. A network analysis was performed on this network to identify the main clusters involved in the CIPC pathway

Possible Homo sapiens genes, matched automatically to the figure's text: SFT2D3, IMPA2, SLC38A1, LARGE1, DCUN1D2, PAIP1, MOB3B, SLC19A2, RBM4, GAREM1, UBE4B, SKIL, RNLS, RWDD4, LUZP2, RPUSD4, DPH3, CELF2, PPM1B, TMEFF2, RABEP1, SLC16A9, DTNA, RORC, PIGC, BRD8, RGMA, OSBPL1A, GDE1, PLIN2, DLG2, KPNA1, FILIP1, RMND5A, KIF1B, EP400, CHD9, SGCB, COPS5, PRKAA2, PDGFC, CUL3, NR1D2, ZMYM4, YARS2, ZNF48, KCNS3, BLCAP, C1orf21, GART, TOPORS, MACC1, SUDS3, CHMP1B, PTGR2, KIAA1549, CEP68, PPM1L, PLCL2, CLOCK, SYNE2, CIPC, EID2, GFM1, SNX13, ZBTB18, BHLHE40, CNN3, LUC7L, SUOX, TSEN15, OPN1SW, SASS6, MTCL1, SORBS1, KIAA1191, KPNA6, SIRT4, ELOA, FANCL, DOCK9, CSNK2B, RRN3, ZNF250, SAC3D1, SEMA4D, YY1, TRMT13, KCTD6, TAF1A
